Organism: Lacticaseibacillus casei (strain BL23) (Lactobacillus casei)

Sub-pathway: AMP from IMP
Step 1 of 2: Adenylosuccinate synthetase, gene purA (LCABL_01130), UniProt B3W7G1, EC 6.3.4.4
  IMP + L-aspartate + GTP = N(6)-(1,2-dicarboxyethyl)-AMP + GDP + phosphate + 2 H(+) [RHEA:15753]
  Cofactors: Mg(2+)
  Location: Cytoplasm
  Function: Plays an important role in the de novo pathway of purine nucleotide biosynthesis. Catalyzes the first committed step in the biosynthesis of AMP from IMP.
  Evidence for the pathway: by sequence model

Pathway: AMP biosynthesis via de novo pathway (purine metabolism) in Lacticaseibacillus casei (strain BL23) (Lactobacillus casei).
